# ananain
EC 3.4.22.31
Class: Hydrolases > Acting on peptide bonds (peptidases) > Cysteine endopeptidases
Also called: stem bromelain; fruit bromelain

[Reaction]
  Hydrolysis of proteins with broad specificity for peptide bonds. Best reported small molecule substrate Bz-Phe-Val-Arg!NHMec, but broader specificity than fruit bromelain

[Comment]
  From stem of pineapple plant, Ananas comosus. Differs from stem and fruit bromelains in being inhibited by chicken cystatin. In peptidase family C1 (papain family)

[History]
  EC 3.4.22.31 created 1992

[References]
  Rowan AD et al. Ananain: a novel cysteine proteinase found in pineapple stem. Arch Biochem Biophys 267:262-70 (1988) PMID:3196029
  Rowan AD et al. The cysteine proteinases of the pineapple plant. Biochem J 266:869-75 (1990) PMID:2327970
